Enterobacterial common antigen biosynthesis in Escherichia coli O139:H28 (strain E24377A / ETEC)

Class: Bacterial outer membrane biogenesis

Member: TDP-N-acetylfucosamine:lipid II N-acetylfucosaminyltransferase, gene wecF (EcE24377A_4305), UniProt A7ZTZ6, EC 2.4.1.325
  beta-D-ManNAcA-(1->4)-alpha-D-GlcNAc-di-trans,octa-cis-undecaprenyl diphosphate + dTDP-4-acetamido-4,6-dideoxy-alpha-D-galactose = alpha-D-FucNAc4-(1->4)-beta-D-ManNAcA-(1->4)-D-GlcNAc-undecaprenyl diphosphate + dTDP + H(+) [RHEA:28759]
  Location: Cell inner membrane; Peripheral membrane protein
  Function: Catalyzes the synthesis of Und-PP-GlcNAc-ManNAcA-Fuc4NAc (Lipid III), the third lipid-linked intermediate involved in ECA synthesis.
  Evidence for the pathway: by sequence model
Member: UDP-N-acetyl-D-mannosaminuronic acid transferase, gene wecG (EcE24377A_4307), UniProt A7ZTZ8, EC 2.4.1.180
  UDP-N-acetyl-alpha-D-mannosaminouronate + N-acetyl-alpha-D-glucosaminyl-di-trans,octa-cis-undecaprenyl diphosphate = beta-D-ManNAcA-(1->4)-alpha-D-GlcNAc-di-trans,octa-cis-undecaprenyl diphosphate + UDP + H(+) [RHEA:28366]
  Function: Catalyzes the synthesis of Und-PP-GlcNAc-ManNAcA (Lipid II), the second lipid-linked intermediate involved in enterobacterial common antigen (ECA) synthesis.
  Evidence for the pathway: by sequence model
Member: Probable ECA polymerase, gene wzyE (EcE24377A_4306), UniProt A7ZTZ7
  Location: Cell inner membrane; Multi-pass membrane protein
  Function: Probably involved in the polymerization of enterobacterial common antigen (ECA) trisaccharide repeat units.
  Evidence for the pathway: by sequence model
